Pathway figure: Insulin action in adipocytes, adipose remodeling, and systemic effects
Paper: Insulin action in adipocytes, adipose remodeling, and systemic effects. Anna Santoro, et al. Cell Metab. ;33(4):748-757. PMC8078167, F1

Caption: 1A. Insulin-regulated pathways in adipocytes. See text for detailed discussion. The dotted arrow from insulin receptor signifies that signal transduction cascade from the receptor to Rab10 and control of lipolysis involves multiple signaling intermediaries. In control of GLUT4 we highlight Rab10 because that is the only protein along the pathway discussed in the text. GLUT4= Glucose transporter type 4; Rab10= Ras-related protein 10; FFAs= free fatty acids; TG=triglycerides; DNL=de novo lipogenesis; ChREBP= Carbohydrate-responsive element-binding protein; Acetyl-CoA= acetyl coenzyme A.1B. Insulin action in white adipose tissue (WAT) alters fuel metabolism in liver and muscle via inter-tissue communication. Insulin signaling in adipocytes suppresses WAT lipolysis, decreasing the flux of free fatty acids (FFAs) and glycerol to the liver, and thereby contributing to the suppression of hepatic glucose production (HGP). FFAs, once converted to acetyl CoA, act as positive allosteric modulators of pyruvate carboxylase (PC), the enzyme catalyzing the first step of hepatic gluconeogenesis. Glycerol is a gluconeogenic substrate. The reduced flux of these metabolites to the liver contributes to the reduction in liver glucose output in the fed state. HGP is also regulated by direct action of insulin to promote hepatic glycogen synthesis and by the effect of glucagon and other counter-regulatory hormones on glycogenolysis. Insulin exerts an anti-lipolytic effect in WAT which maintains insulin sensitivity in muscle by reducing the availability of fatty acids and their derivatives. In addition, insulin promotes de novo lipogenesis in WAT, indirectly by stimulating glucose transport through GLUT4 which activates the lipogenic transcription factor, ChREBP. This results in synthesis and secretion of metabolically beneficial signaling lipids which increase muscle insulin sensitivity. Adipocytes also synthesize and release adipo-cytokines which alter metabolism in liver and muscle. The role of insulin in the regulation of adipo-cytokines needs further investigation. Black arrows indicate insulin direct effects, green arrows indicate insulin indirect effects. GLUT4= Glucose transporter type 4; ChREBP= Carbohydrate-responsive element-binding protein; Acetyl-CoA= acetyl coenzyme A; PC= pyruvate carboxylase.
